Reaction: Cobalamin 5'-phosphate + GMP = adenosylcob(III)inamide-GDP + alpha-ribazole 5'-phosphate
Not balanced or not checked.

The same reaction in each source database:
- SABIO-RK: Adenosine-GDP-cobinamide + N1-(5-Phospho-alpha-D-ribosyl)-5,6-dimethylbenzimidazole = GMP + Cobalamin 5'-phosphate

Names: adenosylcobinamide-GDP ribazoletransferase
EC numbers: 2.7.8.26 (adenosylcobinamide-GDP ribazoletransferase)
Source identifiers: SABIO-RK 14707
MetaNetX MNXR172541
